microRNA: hsa-miR-33b-5p
Species: Homo sapiens
Database: DIANA-TarBase

Experimentally supported targets (85):
ABRAXAS2, AHRR, ANAPC16, AP1G1, APEH, ARF6, ARID5B, ARL3, ARSK, BIRC6, BTBD2, BUB1B, CACNA1D, CAMTA1, CCDC88A, CDK19, CDK6, CHST9, CMKLR1, CNTN1, CREBRF, CSNK1A1, EEF2K, EIF2S2, ENTPD4,
EPM2AIP1, FBXW7, FLCN, FOXN3, GLCCI1, HADHB, HCFC2, HERPUD1, HIC1, HMGCR, IER5, IFNAR2, KAT6A, LIG4, MAP3K7, MAPK6, MIEF1, MIMS1, MLLT10, MOB3A, MORF4L2, NBEAL2, NUP107, PABPN1, PAFAH1B1,
PAFAH1B2, PCM1, PCNX1, PEX26, PHC3, PIM1, PIM3, PPARA, PPM1A, PTPN13, PURA, PURB, RAB3B, RBM5, RNF19A, RO60, SEMA7A, SLC25A12, SLC30A1, SNX25, STK38, TET2, TNRC6C, TSLIG1, UBR4,
UTP14C, VCP, WDR53, WDR7, ZBTB43, ZFAT, ZNF121, ZNF217, ZNF394, ZNF570
